MNXR206180: reaction in the MetaNetX namespace

Reaction: PMF (MNXM01) [side 1] + Phenobarbital O-Glucuronide (MNXM1560692) [side 1] = PMF (MNXM01) [side 2] + Phenobarbital O-Glucuronide (MNXM1560692) [side 2]
Mass and charge balanced. Transport between compartments.
Compounds:
- PMF (MNXM01; mnx:PMF), H, charge 1, SMILES [H+]
- Phenobarbital O-Glucuronide (MNXM1560692; vmhM:oh_pbl_glc), C18H18N2O10, charge -2, SMILES CCC1(C2=CC=C(OC3O[C@H](C(=O)[O-])[C@@H](O)[C@H](O)[C@H]3O)C=C2)C([O-])=NC(=O)N=C1O

The same reaction in each source database:
- VMH OH_PBL_GLCt2: h [extracellular] + Phenobarbital O-Glucuronide [extracellular] => h [cytosol] + Phenobarbital O-Glucuronide [cytosol]
- VMH OH_PBL_GLCt2pp: h [periplasm] + Phenobarbital O-Glucuronide [periplasm] => h [cytosol] + Phenobarbital O-Glucuronide [cytosol]
